Dimethylaminoethyl reserpilinate dihydrochloride
KEGG compound C13441
Also called: Paratensiol

Properties:
- Formula: C26H35N3O5. 2HCl
- Exact mass: 541.211
- Mol weight: 542.4951

Comment:
- Same as: D01950

Cross-references:
- CAS: 3735-84-0
- PubChem: 586182
- ChEBI: 34716
- NIKKAJI: J220.212C
